Relations of Homo sapiens HEG1 in Comparative Toxicogenomics Database, through Pathway Commons
This database curates links between chemicals and genes. Its gene-to-gene pairs are inferred by rule, often only because both genes are linked to the same chemical, so the cited papers may not show a direct effect.

HEG1 has its expression controlled by EGF [PMID 24758408]; ESR1 [PMID 19059307]; ESR2 [PMID 19059307]; NOG [PMID 27188386].
HEG1 is affected by (-)-epigallocatechin 3-gallate [PMID 22079256]; 17beta-estradiol [PMID 19619570, 20660070, 24758408, 31614463]; 2,3,7,8-tetrachlorodibenzodioxine [PMID 19619570, 33387578]; 4,4'-sulfonyldiphenol [PMID 31601247]; Arsenic [PMID 25304211]; CGP 52608 [PMID 28238834]; Dasatinib [PMID 20579391]; N(alpha)-methyl-L-tryptophan [PMID 31054353]; Silver [PMID 28959546]; aflatoxin B1 [PMID 20106945, 27153756, 30157460]; avobenzone [PMID 31016361]; belinostat [PMID 26272509, 27188386]; benzene [PMID 19162166]; benzo[a]pyrene [PMID 27195522, 27901495, 32234424, 32417428]; cadmium sulfate [PMID 18654764]; carbamazepine [PMID 25979313]; cobalt dichloride [PMID 18654764]; copper(II) sulfate [PMID 19549813]; cyclosporin A [PMID 25562108]; dicrotophos [PMID 28302478]; dorsomorphin [PMID 27188386]; doxorubicin [PMID 29803840]; entinostat [PMID 26272509, 27188386]; fulvestrant [PMID 31601247]; lead(II) chloride [PMID 18654764].
HEG1 is affected by leflunomide [PMID 28988120]; methyl methanesulfonate [PMID 23649840]; nickel atom [PMID 24768652, 25583101]; p-chloromercuribenzoic acid [PMID 26272509, 27188386]; panobinostat [PMID 26272509, 27188386]; perfluorononanoic acid [PMID 32588087]; perfluorooctane-1-sulfonic acid [PMID 32588087]; perfluorooctanoic acid [PMID 32588087]; phenylmercury acetate [PMID 27188386]; potassium chromate [PMID 22079256]; progesterone [PMID 20660070]; protein kinase inhibitor [PMID 28003376]; raloxifene hydrochloride [PMID 14699072, 19059307]; sodium arsenite [PMID 20371982, 29361514]; sunitinib [PMID 31533062]; tamoxifen [PMID 14699072, 19059307]; temozolomide [PMID 31758290]; tert-butyl hydroperoxide [PMID 15336504]; triclosan [PMID 30510588]; tunicamycin [PMID 29453283]; valproic acid [PMID 23179753, 27188386]; zoledronic acid [PMID 24714768].
HEG1 is in a complex with RORA.